ZNF777 (Homo sapiens): relations recorded in Comparative Toxicogenomics Database

ZNF777 is affected by 2,3,7,8-tetrachlorodibenzodioxine [PMID 29704546]; Arsenic [PMID 25304211]; CH-223191 [PMID 29704546]; N(alpha)-methyl-L-tryptophan [PMID 31054353]; atrazine [PMID 22378314]; benzo[a]pyrene [PMID 27901495]; caffeine [PMID 35688186]; cyclosporin A [PMID 20106945]; cylindrospermopsin [PMID 24921660]; deoxynivalenol [PMID 31863870, 35307453]; dicrotophos [PMID 28302478]; disodium selenite [PMID 18175754]; doxorubicin [PMID 29803840]; lead(0) [PMID 19921347]; phenobarbital [PMID 19159669]; quercetin [PMID 35688186]; sunitinib [PMID 31533062]; valproic acid [PMID 29154799].